L-leucine biosynthesis in Crocosphaera subtropica (strain ATCC 51142 / BH68) (Cyanothece sp. (strain ATCC 51142))

Class: Amino-acid biosynthesis

Sub-pathway: L-leucine from 3-methyl-2-oxobutanoate
Step 1 of 4: 2-isopropylmalate synthase, gene leuA (cce_4008), UniProt B1WQQ4, EC 2.3.3.13
  3-methyl-2-oxobutanoate + acetyl-CoA + H2O = (2S)-2-isopropylmalate + CoA + H(+) [RHEA:21524]
  Cofactors: Mn(2+)
  Location: Cytoplasm
  Evidence for the pathway: by sequence model
Step 2 of 4: 3-isopropylmalate dehydratase large subunit, gene leuC (cce_3504), UniProt B1WZV3, EC 4.2.1.33
  (2R,3S)-3-isopropylmalate = (2S)-2-isopropylmalate [RHEA:32287]
  Cofactors: [4Fe-4S] cluster
  Function: Catalyzes the isomerization between 2-isopropylmalate and 3-isopropylmalate, via the formation of 2-isopropylmaleate.
  Evidence for the pathway: by sequence model
